# Beta-galactosidase (lacZ, UniProt G0ZKW2)

Organism: Escherichia coli K-12 MG1655
General function: carbohydrate metabolic process

## Pathways
Galactose metabolism (ec00052); Glycosaminoglycan degradation (ec00531); Glycosphingolipid biosynthesis - ganglio series (ec00604); Metabolic pathways (eco01100); Other glycan degradation (ec00511); Sphingolipid metabolism (ec00600)

## Metabolites
alpha-D-Glucose; alpha-Lactose; b-D-Glucose; D-Galactose; D-Glucose; Galactan; Water

## Gene Ontology
Function: beta-galactosidase activity; beta-galactosidase complex; carbohydrate binding; carbohydrate metabolic process; magnesium ion binding